Pathway figure: Abscisic acid (ABA) signaling pathway
Paper: Integration of Abscisic Acid Signaling with Other Signaling Pathways in Plant Stress Responses and Development. Manu Kumar, et al. Plants (Basel). 2019 Dec;8(12):592. PMC6963649, F1
Candidate Homo sapiens genes, from OCR of the figure and alias matching: CBL, WWP2, MAP2K3, KYAT1

Caption: Overview of the abscisic acid (ABA) signaling pathway. (A) Inactivation of SnRKs, CIPKs, and CDPKs under normal growth conditions (light orange box). PP2C (red oval box) plays an important role in the inactivation of SnRKs, CIPKs, and CDPKs. Inactive MAP3K17/18 (orange oval box) and AREB/ABF (Abscisic Acid Response Element/Abre-Binding Factor) (yellow oval box) undergo protein degradation. (B) Initial perception of environmental and developmental cues. ABA signaling is transduced in Ca2+-independent (light blue box) as well as Ca2+-dependent (light orange box) manners. Active SnRKs, CIPKs, and CDPKs (dark blue oval box) play important roles in downstream signal transduction. (C) Stomatal regulation via ABA signaling in response to stress and healthy conditions. Under stress conditions, stomatal regulation (purple arrow →) is carried out by active SnRK2.6/OST1 (blue oval box) through the regulation of downstream ion channel genes (green oval boxes), such as SLAH3, SLAC1, and KAT1. This regulation helps stomata remain closed to avoid loss of excessive water under adverse conditions. Under normal conditions, SnRK2.6/OST1 inactivated by PP2C cannot regulate the downstream genes; thus, stomata remain open. (D) Response to stress tolerance via the ABA signaling pathway. The stress tolerance mechanism (black arrow →) is regulated in Ca2+-independent as well as Ca2+-dependent manners. The MAP kinase cascade (orange oval box) pathway carries the signal for the response to abiotic stress tolerance. It delays ABA gene expression. Contrarily, signal transduction via only AREB/ABF (yellow oval box) shows early expression of ABA related genes, resulting in an early response to stress tolerance. (E) Involvement of ABA signaling in the plant developmental process. Downstream ABA signaling involved in different developmental processes (red arrow →) such as seed germination (light green oval and square boxes), lateral root growth (light blue oval and square boxes), and regulation of flowering time (yellow oval and square boxes). ABI5 emerges as a critical ABA signaling component in the regulation of the plant developmental process. ABA signaling integrates with light signaling (black dark oval box) to regulate plant development. The brown tack facing up (⊥) indicates the role of ubiquitination in ABA signaling. These E3 ubiquitin ligase elements in ABA signaling guide the inactive protein to undergo degradation. The question mark (?) indicates the unknown pathway.
